ZNF443 (zinc finger protein 443)
Signalling relations curated in SPIKE. Organism: Homo sapiens.

Interacts with: BCL6 (Y2H) [PMID 17145710]